Organism: Homo sapiens
Location: Mitochondrion
General function: Involved in magnesium ion binding
Specific function: Involved in the ribosome maturation process. Plays a role of GTPase in vitro. When missing, mitochondria elongation and abnormal nuclear morphology are observed
Domains: MMR_HSR1 (PF01926), GTP1_OBG (PF01018)

Associated metabolites:
Guanosine triphosphate

Gene Ontology:
Component: cell part; intracellular
Function: purine nucleotide binding; gtpase activity; gtp binding; guanyl ribonucleotide binding; guanyl nucleotide binding; nucleoside-triphosphatase activity; ion binding; pyrophosphatase activity; hydrolase activity, acting on acid anhydrides, in phosphorus-containing anhydrides; hydrolase activity, acting on acid anhydrides; magnesium ion binding; hydrolase activity; catalytic activity; nucleotide binding; binding; metal ion binding; cation binding

References:
PMID 14702039, PMID 15489334, PMID 11780052, PMID 17974005, PMID 17054726

Protein: GTP-binding protein 5 (gene GTPBP5, UniProt Q9H4K7, HMDBP08441, locus 20q13.33); also called ObgH1, Protein obg homolog 1